A compound

Properties:
* Formula: C10H10O5
* Exact mass: 210.0528
* Mol weight: 210.18

Reactions:
* Poly(ethylene terephthalate)(n) + H2O <=> Poly(ethylene terephthalate)(n-1) + this compound (R11540, EC 3.1.1.101)
* this compound + H2O <=> Terephthalate + Ethylene glycol (R11541, EC 3.1.1.102)

Pathways:
* Polycyclic aromatic hydrocarbon degradation (map00624)
* Metabolic pathways (map01100)
* Microbial metabolism in diverse environments (map01120)

The compound described above: 4-(2-Hydroxyethoxycarbonyl)benzoate
KEGG compound C21450
Also called: 4-[(2-Hydroxyethoxy)carbonyl]benzoate; Mono(2-hydroxyethyl) terephthalate; Mono(ethylene terephthalate)

Cross-references:
* PubChem: 329728073
* PDB-CCD: C9C[PDBj]
